Compound: Alteichin
KEGG compound C10295
Also called: Alterperylenol

Properties
- Formula: C20H14O6
- Exact mass: 350.0790
- Mol weight: 350.32

Cross-references
- CAS: 88899-62-1
- PubChem: 12481
- KNApSAcK: C00002790
- NIKKAJI: J93.413E
